Sulfur metabolism: steps and enzymes across species

Class: Energy metabolism. Curated in 8 organisms.

Members:
- Sulfite oxidase, mitochondrial (EC 1.8.3.1, 1.7.-.-), 4 proteins: sulfite + O2 + H2O = sulfate + H2O2; 2 nitrite + AH2 + 2 H(+) = 2 nitric oxide + A + 2 H2O
- Sulfur carrier protein DsrE2, 1 protein
- Sulfurtransferase Alvin_2599 (EC 2.8.1.-), 1 protein
- Sulfur carrier protein TusA, 1 protein
- Sulfite oxidase (EC 1.8.3.1), 1 protein: sulfite + O2 + H2O = sulfate + H2O2
- Sulfite oxidase (EC 1.8.3.1, 1.7.-.-), 1 protein: sulfite + O2 + H2O = sulfate + H2O2; 2 nitrite + AH2 + 2 H(+) = 2 nitric oxide + A + 2 H2O
- Sulfite oxidase, mitochondrial (EC 1.8.3.1), 1 protein: sulfite + O2 + H2O = sulfate + H2O2
